Organism: Rattus norvegicus
Source: CORUM 5.0

Subunits:
1. Dnaja1
2. Dync1h1
3. Dync1i1
4. Dync1i2
5. Dync1li1
6. Dync2h1
7. Dynll1
8. Dynlrb1
9. Dynlt1

Complex: Dynein complex